I-SMAD (inhibitory Smads)
Signalling relations curated in SPIKE. Organism: Homo sapiens.
Block the activation of R-SMADs and Co-SMADs.

Family with members: SMAD6, SMAD7